xylan biosynthesis

Organism: Arabidopsis thaliana
Source: AraCyc PMN 17

Reactions in order:
1. UDP-α-D-xylose + a (1→4)-β-D-xylan => UDP + a (1→4)-β-D-xylan (EC 2.4.2.24; RXN-9104)
   enzyme: 1,4-beta-D-xylan synthase, encoded by AT1G27600, AT5G67230, AT1G80525
   enzyme: xylosyltransferase, encoded by AT2G37090, AT4G36890
   enzyme: non-crystalline β-glucan synthase, encoded by AT1G02730; located in Golgi apparatus; evidence: PMID 17892446. Note: The precise function of the CSLD5 (cellulose-synthase-like D5) enzyme has not yet been determined in vivo. Though csld5 mutants have reduced levels of xylan and homogalacturonan synthase activity and also show alterations in xylan occurrence, it seems unlikely that csld5 plays a direct role in forming these compounds [PMID 17892446]. In addition, although its protein sequence suggests that it should behave like a cellulose synthase, its Golgi apparatus location argues against its participation in crystalline cellulose synthesis at the plasma membrane [PMID 17892446]. The protein may still function as a β-glucan synthase but the exact linkage produced and compound formed remain unknown [PMID 17892446].
2. UDP-α-D-glucuronate + a (1→4)-β-D-xylan => a glucuronoxylan + UDP (EC 2.4.1; RXN-9094)
   no enzyme is linked to this step in the database
3. UDP-β-L-arabinopyranose + a (1→4)-β-D-xylan => an arabinoxylan + UDP (EC 2.4.2; RXN-9093)
   no enzyme is linked to this step in the database
   follows step 1

Genes (13): IRX9-L, IRX9, CSLD5, IRX14, IRX14-L, AT1G80525, AT5G62910, AT3G48070, CSLD2, CSLD1, CSLD4, CSLD6, CSLD3

Identifier: PWY-5800
Pathway class: Secondary Cell Wall
Linked pathways: UDP-α-D-xylose -> UDP-α-D-xylose biosynthesis
References: PMID 17944810, 21596688

Summary:
Supporting evidence for this pathway in Arabidopsis thaliana col: This pathway is on the list of Accept-If-Predicted Pathways (AIPP) generated for the COMET project, which includes pathways that are present widely throughout the plant kingdom. The AIPP list contains pathways that are automatically accepted if they are predicted for any plant species database. However, AIPP pathways are not automatically imported into databases if they are not predicted by the Pathologic program. Summary from MetaCyc: Xylan is a general name given for polysaccharides composed of xylose residues. The most common form of xylan is a (1→4)-β-D-xylan, which is found in the cell walls of plants and some algae, where it is the major constitutent of hemicellulose. (1→4)-β-D-xylan is a polymer of β-D-xylopyranose residues connected by (1→4) links. Pure xylan, consisting of only xylopyranosyl residues, is rare. Most forms of a (1→4)-β-D-xylan are decorated with other types of sugars, in the form of arabinoxylan, glucuronoxylan, glucuronoarabinoxylan or arabinoglucuronoxylan. In woody species the reducing end of the xylan molecule is capped with a unique tetrasaccharide consisting of β-D-Xylp-(1→3)-α-L-Rhap-(1→2)-α-D-GalpA-(1→4)-D-Xylp. Our current understanding of the biosynthesis of xylan is rather minimal. A number of genes from Arabidopsis, poplar and some other plants have been shown to be associated with xylan biosynthesis. In the Arabidopsis genome, four glycosyltransferases of the GT43 family, IRX9/I9H and IRX14/I14H, have been shown to be required for the normal elongation of xylan backbone [PMID 17944810, 17322407, 20595206, 17938130, 20424005, 20335400]. It has been shown that the poplar GT43A/B/E genes are functional orthologs of the Arabidopsis IRX9, and that the GT43C/D genes are functional orthologs of IRX14 [PMID 21596688]. The Arabidopsis thaliana FRA8/F8H and PARVUS genes [PMID 16272433, 19224953, 17991630], as well as the orthologous poplar GT47C and GT8E/F genes [PMID 16887843, 19789274, 19395414] and the GT8D gene [PMID 21596688] are involvedl in the biosynthesis of the xylan reducing end sequence.
